MNXR190636: alpha-ketopimelate:CoA ligase

Reaction: acetyl-CoA + 2-oxoheptanedioic acid + H2O = (R)-trihomocitrate + CoA
Not balanced or not checked.
Compounds:
- acetyl-CoA (MNXM1104266; chebi:57288), C23H34N7O17P3S, charge -4, SMILES CC(=O)SCCNC(=O)CCNC(=O)[C@H](O)C(C)(C)COP(=O)([O-])OP(=O)([O-])OC[C@H]1O[C@@H](N2C=NC3=C2N=CN=C3N)[C@H](O)[C@@H]1OP(=O)([O-])[O-]
- 2-oxoheptanedioic acid (MNXM114343; biggM:ohepa)
- H2O (WATER; mnx:WATER), H2O, charge 0, SMILES [H]O[H]
- (R)-trihomocitrate (MNXM4856; chebi:72699), C9H11O7, charge -3, SMILES O=C([O-])CCCC[C@@](O)(CC(=O)[O-])C(=O)[O-]
- CoA (MNXM727276; chebi:57287), C21H32N7O16P3S, charge -4, SMILES CC(C)(COP(=O)([O-])OP(=O)([O-])OC[C@H]1O[C@@H](N2C=NC3=C2N=CN=C3N)[C@H](O)[C@@H]1OP(=O)([O-])[O-])[C@@H](O)C(=O)NCCC(=O)NCCS

The same reaction in each source database:
- BiGG AKPCAL: Coenzyme A + H+ + (R)-(homo)3citrate = Acetyl-CoA + H2O H2O + 2-oxoheptanedioic acid
- ModelSEED rxn10435 (alpha-ketopimelate:CoA ligase; AKPCAL): H2O + Acetyl-CoA + 2-oxoheptanedioic acid = CoA + H+ + (R)-(homo)3citrate
